Equation: neamine + 5-phospho-alpha-D-ribose 1-diphosphate = 5''-phosphoribostamycin + diphosphate
Participants:
- neamine [neamine(4+)]: CHEBI:65076; formula C12H30N4O6, charge 4; SMILES [NH3+]C[C@H]1O[C@H](O[C@H]2[C@H](O)[C@@H](O)[C@H]([NH3+])C[C@@H]2[NH3+])[C@H]([NH3+])[C@@H](O)[C@@H]1O
- 5-phospho-alpha-D-ribose 1-diphosphate [5-O-phosphonato-α-D-ribofuranosyl diphosphate(5−)]: CHEBI:58017; formula C5H8O14P3, charge -5; SMILES O=P([O-])([O-])OC[C@H]1O[C@H](OP(=O)([O-])OP(=O)([O-])[O-])[C@H](O)[C@@H]1O
- 5''-phosphoribostamycin [5''-phosphoribostamycin(2+)]: CHEBI:65082; formula C17H37N4O13P, charge 2; SMILES [NH3+]C[C@H]1O[C@H](O[C@H]2[C@H](O[C@@H]3O[C@H](COP(=O)([O-])[O-])[C@@H](O)[C@H]3O)[C@@H](O)[C@H]([NH3+])C[C@@H]2[NH3+])[C@H]([NH3+])[C@@H](O)[C@@H]1O
- diphosphate [diphosphate(3−)]: CHEBI:33019; formula HO7P2, charge -3; SMILES O=P([O-])([O-])OP(=O)([O-])O
Reaction SMILES (left to right): [NH3+]C[C@H]1O[C@H](O[C@H]2[C@H](O)[C@@H](O)[C@H]([NH3+])C[C@@H]2[NH3+])[C@H]([NH3+])[C@@H](O)[C@@H]1O.O=P([O-])([O-])OC[C@H]1O[C@H](OP(=O)([O-])OP(=O)([O-])[O-])[C@H](O)[C@@H]1O>>[NH3+]C[C@H]1O[C@H](O[C@H]2[C@H](O[C@@H]3O[C@H](COP(=O)([O-])[O-])[C@@H](O)[C@H]3O)[C@@H](O)[C@H]([NH3+])C[C@@H]2[NH3+])[C@H]([NH3+])[C@@H](O)[C@@H]1O.O=P([O-])([O-])OP(=O)([O-])O
Status: approved, chemically balanced.

Enzymes curated in Swiss-Prot (1 proteins, 1 organisms):
- Niallia circulans (Bacillus circulans): btrL (Q4H4F7; experimental; PMID:17482823)

Literature: PMID:17482823

Enzyme classification: EC 2.4.2.49, neamine phosphoribosyltransferase
Cross-references: MetaCyc RXN-13203; KEGG R08898
Rhea entry RHEA:34043.
